MNXR158715: 2, 4-Dienoyl Coenzyme A Reductase (NADPH)

Reaction: H(+) + NADPH + 2E,4Z,7Z,10Z-Hexadecatetraenoyl Coenzyme A = NADP(+) + 3Z,7Z,10Z-Hexadecatrienoyl Coenzyme A
Mass and charge balanced.
Compounds:
- H(+) (MNXM1; mnx:PROTON), H, charge 1, SMILES [H+]
- NADPH (MNXM738702; chebi:57783), C21H26N7O17P3, charge -4, SMILES NC(=O)C1=CN([C@@H]2O[C@H](COP(=O)([O-])OP(=O)([O-])OC[C@H]3O[C@@H](N4C=NC5=C4N=CN=C5N)[C@H](OP(=O)([O-])[O-])[C@@H]3O)[C@@H](O)[C@H]2O)C=CC1
- 2E,4Z,7Z,10Z-Hexadecatetraenoyl Coenzyme A (MNXM744486; biggM:CE2441), C37H54N7O17P3S, charge -4, SMILES CCCCC/C=C\C/C=C\C/C=C\C=C\C(=O)SCCNC(=O)CCNC(=O)C(O)C(C)(C)COP(=O)([O-])OP(=O)([O-])OCC1O[C@H](N2C=NC3=C2N=CN=C3N)C(O)C1OP(=O)([O-])[O-]
- NADP(+) (MNXM5; chebi:58349), C21H25N7O17P3, charge -3, SMILES NC(=O)C1=CC=C[N+]([C@@H]2O[C@H](COP(=O)([O-])OP(=O)([O-])OC[C@H]3O[C@@H](N4C=NC5=C4N=CN=C5N)[C@H](OP(=O)([O-])[O-])[C@@H]3O)[C@@H](O)[C@H]2O)=C1
- 3Z,7Z,10Z-Hexadecatrienoyl Coenzyme A (MNXM744487; biggM:CE2442), C37H56N7O17P3S, charge -4, SMILES CCCCC/C=C\C/C=C\CC/C=C\CC(=O)SCCNC(=O)CCNC(=O)C(O)C(C)(C)COP(=O)([O-])OP(=O)([O-])OCC1O[C@H](N2C=NC3=C2N=CN=C3N)C(O)C1OP(=O)([O-])[O-]

The same reaction in each source database:
- BiGG HMR_3457 (2, 4-Dienoyl Coenzyme A Reductase (NADPH)): Nicotinamide adenine dinucleotide phosphate + 3Z,7Z,10Z-Hexadecatrienoyl Coenzyme A = H+ + Nicotinamide adenine dinucleotide phosphate - reduced + 2E,4Z,7Z,10Z-Hexadecatetraenoyl Coenzyme A
- BiGG RE2993X (2,4-Dienoyl Coenzyme A Reductase (NADPH)): Nicotinamide adenine dinucleotide phosphate + 3Z,7Z,10Z-Hexadecatrienoyl Coenzyme A = H+ + Nicotinamide adenine dinucleotide phosphate - reduced + 2E,4Z,7Z,10Z-Hexadecatetraenoyl Coenzyme A
